A KEGG ortholog group

Functional classification
KEGG Orthology (KO) > Brite Hierarchies > Protein families: metabolism > Protein kinases
KEGG Orthology (KO) > Brite Hierarchies > Protein families: signaling and cellular processes > Prokaryotic defense system
Enzymes > 2. Transferases > 2.7  Transferring phosphorus-containing groups > 2.7.11  Protein-serine/threonine kinases > 2.7.11.1  non-specific serine/threonine protein kinase
Protein kinases > Serine/threonine kinases: Other > Bacterial family
Prokaryotic defense system > Toxin-antitoxin system (TA system) > Type II TA system > HipA-HipB

Name of this ortholog: serine/threonine-protein kinase HipA
KEGG ortholog K07154
Symbol: hipA
EC: 2.7.11.1

Genes in model organisms
Escherichia coli K-12 MG1655: hipA

Cross-references
COG: COG3550

References
Correia FF et al. Kinase activity of overexpressed HipA is required for growth arrest and multidrug tolerance in Escherichia coli. J Bacteriol 188:8360-7 (2006) doi:10.1128/JB.01237-06
